pirimicarb
Rattus norvegicus, Comparative Toxicogenomics Database, MeSH C011994

Interactions in context:
- [2-amino-3-chloro-1,4-naphthoquinone co-treated with Ziram co-treated with cyromazine co-treated with 2-methyl-4-chlorophenoxy gamma-butyric acid co-treated with pirimicarb co-treated with Thiram] results in increased expression of LEP protein (PMID 29321614)
- [2-amino-3-chloro-1,4-naphthoquinone co-treated with Ziram co-treated with cyromazine co-treated with 2-methyl-4-chlorophenoxy gamma-butyric acid co-treated with pirimicarb co-treated with Thiram] results in decreased expression of LEPR mRNA (PMID 29321614)
- [2-amino-3-chloro-1,4-naphthoquinone co-treated with Ziram co-treated with cyromazine co-treated with 2-methyl-4-chlorophenoxy gamma-butyric acid co-treated with pirimicarb co-treated with Thiram] results in decreased expression of NMB mRNA (PMID 29321614)
- [2-amino-3-chloro-1,4-naphthoquinone co-treated with Ziram co-treated with cyromazine co-treated with 2-methyl-4-chlorophenoxy gamma-butyric acid co-treated with pirimicarb co-treated with Thiram] results in increased expression of NMBR mRNA (PMID 29321614)
- [2-amino-3-chloro-1,4-naphthoquinone co-treated with Ziram co-treated with cyromazine co-treated with 2-methyl-4-chlorophenoxy gamma-butyric acid co-treated with pirimicarb co-treated with Thiram] results in increased expression of NPY1R mRNA (PMID 29321614)
